MNXR166427: reaction in the MetaNetX namespace

Reaction: reduced [NADPH--hemoprotein reductase] + O2 + N-hydroxy-L-hexahomomethionine = oxidized [NADPH--hemoprotein reductase] + N,N-dihydroxy-L-hexahomomethionine + H2O
Not balanced or not checked.
Compounds:
- reduced [NADPH--hemoprotein reductase] (MNXM1090405; rheaG:11964)
- O2 (MNXM735438; chebi:15379), O2, charge 0, SMILES O=O
- N-hydroxy-L-hexahomomethionine (MNXM736765; chebi:134672), C11H22NO3S, charge -1, SMILES CSCCCCCCCC[C@H](NO)C(=O)[O-]
- oxidized [NADPH--hemoprotein reductase] (MNXM1090406; rheaG:11965)
- N,N-dihydroxy-L-hexahomomethionine (MNXM736678; chebi:134673), C11H22NO4S, charge -1, SMILES CSCCCCCCCC[C@@H](C(=O)[O-])N(O)O
- H2O (WATER; mnx:WATER), H2O, charge 0, SMILES [H]O[H]

The same reaction in each source database:
- Rhea 25751: N-hydroxy-L-hexahomomethionine + reduced [NADPH--hemoprotein reductase] + O2 = N,N-dihydroxy-L-hexahomomethionine + oxidized [NADPH--hemoprotein reductase] + H2O + H(+)
